MNXR109454: 6-hydroxyhexanoate:NAD+ oxidoreductase

Reaction: NADH (MNXM10) + H(+) (MNXM1) + 6-oxohexanoate (MNXM831) = 6-hydroxyhexanoate (MNXM1994) + NAD(+) (MNXM8)
Mass and charge balanced.
EC numbers: 1.1.1.258 (6-hydroxyhexanoate dehydrogenase)

The same reaction in each source database:
- KEGG R05283 (6-hydroxyhexanoate:NAD+ oxidoreductase): 6-Hydroxyhexanoic acid + NAD+ <=> Adipate semialdehyde + NADH + H+
- MetaCyc 6-HYDROXYHEXANOATE-OXIDATION-RXN: 6-hydroxyhexanoate + NAD+ => H+ + 6-oxohexanoate + NADH
- Rhea 14225: 6-hydroxyhexanoate + NAD(+) = 6-oxohexanoate + NADH + H(+)
- ModelSEED rxn03595 (6-Hydroxyhexanoate:NAD oxidoreductase; 6-hydroxyhexanoate dehydrogenase; 6-hydroxyhexanoate:NAD+ oxidoreductase; R05283): NAD + 6-Hydroxyhexanoate = NADH + H+ + 6-Oxohexanoate
